# phoB (Phosphate regulon transcriptional regulatory protein PhoB, phoB, UniProt P0AFJ5)

Organism: Escherichia coli K-12

## Reactions it takes part in
phoB + CreC sensory histidine kinase - phosphorylated + PhoR sensory histidine kinase - phosphorylated => PhoB-Phosphorylated DNA-binding transcriptional dual regulator

## Function
This protein is a positive regulator for the phosphate regulon. Transcription of this operon is positively regulated by PhoB and PhoR when phosphate is limited.